Equation: an aldopyranose + NAD(+) = aldono-1,5-lactone + NADH + H(+)
Left side:
- an aldopyranose: CHEBI:140379; formula C5H9O5R, charge 0; SMILES *C1OC(O)C(O)C(O)C1O
- NAD(+) [NAD(1−)]: CHEBI:57540; formula C21H26N7O14P2, charge -1; SMILES NC(=O)c1ccc[n+]([C@@H]2O[C@H](COP(=O)([O-])OP(=O)([O-])OC[C@H]3O[C@@H](n4cnc5c(N)ncnc54)[C@H](O)[C@@H]3O)[C@@H](O)[C@H]2O)c1
Right side:
- aldono-1,5-lactone [an aldono-1,5-lactone]: CHEBI:140380; formula C5H7O5R, charge 0; SMILES *C1OC(=O)C(O)C(O)C1O
- NADH [NADH(2−)]: CHEBI:57945; formula C21H27N7O14P2, charge -2; SMILES NC(=O)C1=CN([C@@H]2O[C@H](COP(=O)([O-])OP(=O)([O-])OC[C@H]3O[C@@H](n4cnc5c(N)ncnc54)[C@H](O)[C@@H]3O)[C@@H](O)[C@H]2O)C=CC1
- H(+) [hydron]: CHEBI:15378; formula H, charge 1; SMILES [H+]
Reaction SMILES (left to right): *C1OC(O)C(O)C(O)C1O.NC(=O)C1=CC=C[N+]([C@@H]2O[C@H](COP(=O)([O-])OP(=O)([O-])OC[C@H]3O[C@@H](N4C=NC5=C4N=CN=C5N)[C@H](O)[C@@H]3O)[C@@H](O)[C@H]2O)=C1>>*C1OC(=O)C(O)C(O)C1O.NC(=O)C1=CN([C@@H]2O[C@H](COP(=O)([O-])OP(=O)([O-])OC[C@H]3O[C@@H](N4C=NC5=C4N=CN=C5N)[C@H](O)[C@@H]3O)[C@@H](O)[C@H]2O)C=CC1.[H+]
Status: approved, chemically balanced.
General form of 5 reaction(s):
- D-xylose + NAD(+) = D-xylono-1,5-lactone + NADH + H(+) (RHEA:13861)
- D-glucose + NAD(+) = D-glucono-1,5-lactone + NADH + H(+) (RHEA:14293)
- a D-threo-aldose + NAD(+) = a D-threo-aldono-1,5-lactone + NADH + H(+) (RHEA:19645)
- D-galactose + NAD(+) = D-galactono-1,5-lactone + NADH + H(+) (RHEA:42392)
- D-galactose 6-phosphate + NAD(+) = 6-phospho-D-galactono-1,5-lactone + NADH + H(+) (RHEA:62076)

Enzymes curated in Swiss-Prot (1 proteins, 1 organisms):
- Saccharolobus solfataricus (Sulfolobus solfataricus): gdh (O93715; experimental; PMID:12824170, PMID:3827812)

Literature: PMID:21265750, PMID:2803257, PMID:3827812, PMID:2824170

Enzyme classification: EC 1.1.1.121, aldose 1-dehydrogenase (NAD(+)); EC 1.1.1.359, aldose 1-dehydrogenase [NAD(P)(+)]
Gene Ontology function: GO:0047640 aldose 1-dehydrogenase activity
Cross-references: MetaCyc ALDOSE-1-DEHYDROGENASE-RXN; MetaCyc RXN-14233; KEGG R02847; KEGG R10428
Rhea entry RHEA:15917.
